Curated chemical-gene interactions, Comparative Toxicogenomics Database (part 40 of 110)
Organism: Homo sapiens

- [NOG protein co-treated with Valproic Acid co-treated with the compound co-treated with 4-(5-benzo(1,3)dioxol-5-yl-4-pyridin-2-yl-1H-imidazol-2-yl)benzamide] results in increased expression of GSPT1 mRNA (PMID 27188386)
- [NOG protein co-treated with trichostatin A co-treated with the compound co-treated with 4-(5-benzo(1,3)dioxol-5-yl-4-pyridin-2-yl-1H-imidazol-2-yl)benzamide] results in decreased expression of GSPT2 mRNA (PMID 27188386)
- [NOG protein co-treated with mercuric bromide co-treated with the compound co-treated with 4-(5-benzo(1,3)dioxol-5-yl-4-pyridin-2-yl-1H-imidazol-2-yl)benzamide] results in increased expression of GSR mRNA (PMID 27188386)
- [NOG protein co-treated with p-Chloromercuribenzoic Acid co-treated with the compound co-treated with 4-(5-benzo(1,3)dioxol-5-yl-4-pyridin-2-yl-1H-imidazol-2-yl)benzamide] results in increased expression of GSR mRNA (PMID 27188386)
- [NOG protein co-treated with Phenylmercuric Acetate co-treated with the compound co-treated with 4-(5-benzo(1,3)dioxol-5-yl-4-pyridin-2-yl-1H-imidazol-2-yl)benzamide] results in increased expression of GSR mRNA (PMID 27188386)
- [NOG protein co-treated with mercuric bromide co-treated with the compound co-treated with 4-(5-benzo(1,3)dioxol-5-yl-4-pyridin-2-yl-1H-imidazol-2-yl)benzamide] results in decreased expression of GSTM2 mRNA (PMID 27188386)
- [NOG protein co-treated with Phenylmercuric Acetate co-treated with the compound co-treated with 4-(5-benzo(1,3)dioxol-5-yl-4-pyridin-2-yl-1H-imidazol-2-yl)benzamide] results in decreased expression of GSTM2 mRNA (PMID 27188386)
- [NOG protein co-treated with Valproic Acid co-treated with the compound co-treated with 4-(5-benzo(1,3)dioxol-5-yl-4-pyridin-2-yl-1H-imidazol-2-yl)benzamide] results in increased expression of GSTM3 mRNA (PMID 27188386)
- [NOG protein co-treated with trichostatin A co-treated with the compound co-treated with 4-(5-benzo(1,3)dioxol-5-yl-4-pyridin-2-yl-1H-imidazol-2-yl)benzamide] results in increased expression of GSTO1 mRNA (PMID 27188386)
- [NOG protein co-treated with mercuric bromide co-treated with the compound co-treated with 4-(5-benzo(1,3)dioxol-5-yl-4-pyridin-2-yl-1H-imidazol-2-yl)benzamide] results in increased expression of GSTP1 mRNA (PMID 27188386)
- [NOG protein co-treated with Phenylmercuric Acetate co-treated with the compound co-treated with 4-(5-benzo(1,3)dioxol-5-yl-4-pyridin-2-yl-1H-imidazol-2-yl)benzamide] results in increased expression of GSTP1 mRNA (PMID 27188386)
- [NOG protein co-treated with Valproic Acid co-treated with the compound co-treated with 4-(5-benzo(1,3)dioxol-5-yl-4-pyridin-2-yl-1H-imidazol-2-yl)benzamide] results in increased expression of GSTP1 mRNA (PMID 27188386)
- [NOG protein co-treated with p-Chloromercuribenzoic Acid co-treated with the compound co-treated with 4-(5-benzo(1,3)dioxol-5-yl-4-pyridin-2-yl-1H-imidazol-2-yl)benzamide] results in decreased expression of GTF2H1 mRNA (PMID 27188386)
- [NOG protein co-treated with Phenylmercuric Acetate co-treated with the compound co-treated with 4-(5-benzo(1,3)dioxol-5-yl-4-pyridin-2-yl-1H-imidazol-2-yl)benzamide] results in decreased expression of GTF2H1 mRNA (PMID 27188386)
- [NOG protein co-treated with Valproic Acid co-treated with the compound co-treated with 4-(5-benzo(1,3)dioxol-5-yl-4-pyridin-2-yl-1H-imidazol-2-yl)benzamide] results in decreased expression of GTF2H5 mRNA (PMID 27188386)
- [NOG protein co-treated with trichostatin A co-treated with the compound co-treated with 4-(5-benzo(1,3)dioxol-5-yl-4-pyridin-2-yl-1H-imidazol-2-yl)benzamide] results in decreased expression of GTF2I mRNA (PMID 27188386)
- [NOG protein co-treated with Valproic Acid co-treated with the compound co-treated with 4-(5-benzo(1,3)dioxol-5-yl-4-pyridin-2-yl-1H-imidazol-2-yl)benzamide] results in decreased expression of GTF2I mRNA (PMID 27188386)
- [NOG protein co-treated with Phenylmercuric Acetate co-treated with the compound co-treated with 4-(5-benzo(1,3)dioxol-5-yl-4-pyridin-2-yl-1H-imidazol-2-yl)benzamide] results in decreased expression of GTF2IRD1 mRNA (PMID 27188386)
- [NOG protein co-treated with trichostatin A co-treated with the compound co-treated with 4-(5-benzo(1,3)dioxol-5-yl-4-pyridin-2-yl-1H-imidazol-2-yl)benzamide] results in decreased expression of GTF2IRD1 mRNA (PMID 27188386)
- [NOG protein co-treated with Valproic Acid co-treated with the compound co-treated with 4-(5-benzo(1,3)dioxol-5-yl-4-pyridin-2-yl-1H-imidazol-2-yl)benzamide] results in decreased expression of GTF2IRD1 mRNA (PMID 27188386)
- [NOG protein co-treated with trichostatin A co-treated with the compound co-treated with 4-(5-benzo(1,3)dioxol-5-yl-4-pyridin-2-yl-1H-imidazol-2-yl)benzamide] results in decreased expression of GTF2IRD2 mRNA (PMID 27188386)
- [NOG protein co-treated with Valproic Acid co-treated with the compound co-treated with 4-(5-benzo(1,3)dioxol-5-yl-4-pyridin-2-yl-1H-imidazol-2-yl)benzamide] results in decreased expression of GTF2IRD2 mRNA (PMID 27188386)
- [NOG protein co-treated with Valproic Acid co-treated with the compound co-treated with 4-(5-benzo(1,3)dioxol-5-yl-4-pyridin-2-yl-1H-imidazol-2-yl)benzamide] results in decreased expression of GTPBP1 mRNA (PMID 27188386)
- [NOG protein co-treated with methylmercuric chloride co-treated with the compound co-treated with 4-(5-benzo(1,3)dioxol-5-yl-4-pyridin-2-yl-1H-imidazol-2-yl)benzamide] results in increased expression of GTSE1 mRNA (PMID 27188386)
- [NOG protein co-treated with Valproic Acid co-treated with the compound co-treated with 4-(5-benzo(1,3)dioxol-5-yl-4-pyridin-2-yl-1H-imidazol-2-yl)benzamide] results in increased expression of GTSF1 mRNA (PMID 27188386)
- [NOG protein co-treated with mercuric bromide co-treated with the compound co-treated with 4-(5-benzo(1,3)dioxol-5-yl-4-pyridin-2-yl-1H-imidazol-2-yl)benzamide] results in decreased expression of GUCA1A mRNA (PMID 27188386)
- [NOG protein co-treated with Phenylmercuric Acetate co-treated with the compound co-treated with 4-(5-benzo(1,3)dioxol-5-yl-4-pyridin-2-yl-1H-imidazol-2-yl)benzamide] results in decreased expression of GUCA1A mRNA (PMID 27188386)
- [NOG protein co-treated with Vorinostat co-treated with the compound co-treated with 4-(5-benzo(1,3)dioxol-5-yl-4-pyridin-2-yl-1H-imidazol-2-yl)benzamide] results in increased expression of GUCA1A mRNA (PMID 27188386)
- [NOG protein co-treated with entinostat co-treated with the compound co-treated with 4-(5-benzo(1,3)dioxol-5-yl-4-pyridin-2-yl-1H-imidazol-2-yl)benzamide] results in decreased expression of GUCY1A1 mRNA (PMID 27188386)
- [NOG protein co-treated with Phenylmercuric Acetate co-treated with the compound co-treated with 4-(5-benzo(1,3)dioxol-5-yl-4-pyridin-2-yl-1H-imidazol-2-yl)benzamide] results in decreased expression of GUCY1A1 mRNA (PMID 27188386)
- [NOG protein co-treated with Valproic Acid co-treated with the compound co-treated with 4-(5-benzo(1,3)dioxol-5-yl-4-pyridin-2-yl-1H-imidazol-2-yl)benzamide] results in increased expression of GUCY1A1 mRNA (PMID 27188386)
- [NOG protein co-treated with p-Chloromercuribenzoic Acid co-treated with the compound co-treated with 4-(5-benzo(1,3)dioxol-5-yl-4-pyridin-2-yl-1H-imidazol-2-yl)benzamide] results in decreased expression of GUCY1A2 mRNA (PMID 27188386)
- [NOG protein co-treated with Phenylmercuric Acetate co-treated with the compound co-treated with 4-(5-benzo(1,3)dioxol-5-yl-4-pyridin-2-yl-1H-imidazol-2-yl)benzamide] results in increased expression of GUCY1A2 mRNA (PMID 27188386)
- [NOG protein co-treated with entinostat co-treated with the compound co-treated with 4-(5-benzo(1,3)dioxol-5-yl-4-pyridin-2-yl-1H-imidazol-2-yl)benzamide] results in decreased expression of GUCY1B1 mRNA (PMID 27188386)
- [NOG protein co-treated with mercuric bromide co-treated with the compound co-treated with 4-(5-benzo(1,3)dioxol-5-yl-4-pyridin-2-yl-1H-imidazol-2-yl)benzamide] results in increased expression of GULP1 mRNA (PMID 27188386)
- [NOG protein co-treated with Phenylmercuric Acetate co-treated with the compound co-treated with 4-(5-benzo(1,3)dioxol-5-yl-4-pyridin-2-yl-1H-imidazol-2-yl)benzamide] results in increased expression of GULP1 mRNA (PMID 27188386)
- [NOG protein co-treated with Valproic Acid co-treated with the compound co-treated with 4-(5-benzo(1,3)dioxol-5-yl-4-pyridin-2-yl-1H-imidazol-2-yl)benzamide] results in decreased expression of GUSBP2 mRNA (PMID 27188386)
- [NOG protein co-treated with p-Chloromercuribenzoic Acid co-treated with the compound co-treated with 4-(5-benzo(1,3)dioxol-5-yl-4-pyridin-2-yl-1H-imidazol-2-yl)benzamide] results in increased expression of GUSBP4 mRNA (PMID 27188386)
- [NOG protein co-treated with trichostatin A co-treated with the compound co-treated with 4-(5-benzo(1,3)dioxol-5-yl-4-pyridin-2-yl-1H-imidazol-2-yl)benzamide] results in decreased expression of GUSBP4 mRNA (PMID 27188386)
- [NOG protein co-treated with Valproic Acid co-treated with the compound co-treated with 4-(5-benzo(1,3)dioxol-5-yl-4-pyridin-2-yl-1H-imidazol-2-yl)benzamide] results in decreased expression of GUSBP4 mRNA (PMID 27188386)
- [NOG protein co-treated with mercuric bromide co-treated with the compound co-treated with 4-(5-benzo(1,3)dioxol-5-yl-4-pyridin-2-yl-1H-imidazol-2-yl)benzamide] results in increased expression of GXYLT2 mRNA (PMID 27188386)
- [NOG protein co-treated with Phenylmercuric Acetate co-treated with the compound co-treated with 4-(5-benzo(1,3)dioxol-5-yl-4-pyridin-2-yl-1H-imidazol-2-yl)benzamide] results in increased expression of GXYLT2 mRNA (PMID 27188386)
- [NOG protein co-treated with trichostatin A co-treated with the compound co-treated with 4-(5-benzo(1,3)dioxol-5-yl-4-pyridin-2-yl-1H-imidazol-2-yl)benzamide] results in increased expression of GXYLT2 mRNA (PMID 27188386)
- [NOG protein co-treated with Valproic Acid co-treated with the compound co-treated with 4-(5-benzo(1,3)dioxol-5-yl-4-pyridin-2-yl-1H-imidazol-2-yl)benzamide] results in increased expression of GXYLT2 mRNA (PMID 27188386)
- [NOG protein co-treated with Phenylmercuric Acetate co-treated with the compound co-treated with 4-(5-benzo(1,3)dioxol-5-yl-4-pyridin-2-yl-1H-imidazol-2-yl)benzamide] results in increased expression of GYG1 mRNA (PMID 27188386)
- [NOG protein co-treated with Valproic Acid co-treated with the compound co-treated with 4-(5-benzo(1,3)dioxol-5-yl-4-pyridin-2-yl-1H-imidazol-2-yl)benzamide] results in increased expression of GYG1 mRNA (PMID 27188386)
- [NOG protein co-treated with trichostatin A co-treated with the compound co-treated with 4-(5-benzo(1,3)dioxol-5-yl-4-pyridin-2-yl-1H-imidazol-2-yl)benzamide] results in decreased expression of GYG2 mRNA (PMID 27188386)
- [NOG protein co-treated with Panobinostat co-treated with the compound co-treated with 4-(5-benzo(1,3)dioxol-5-yl-4-pyridin-2-yl-1H-imidazol-2-yl)benzamide] results in increased expression of GYPC mRNA (PMID 27188386)
- [NOG protein co-treated with Phenylmercuric Acetate co-treated with the compound co-treated with 4-(5-benzo(1,3)dioxol-5-yl-4-pyridin-2-yl-1H-imidazol-2-yl)benzamide] results in increased expression of GYPC mRNA (PMID 27188386)
- [NOG protein co-treated with trichostatin A co-treated with the compound co-treated with 4-(5-benzo(1,3)dioxol-5-yl-4-pyridin-2-yl-1H-imidazol-2-yl)benzamide] results in increased expression of GYPC mRNA (PMID 27188386)
- [NOG protein co-treated with Valproic Acid co-treated with the compound co-treated with 4-(5-benzo(1,3)dioxol-5-yl-4-pyridin-2-yl-1H-imidazol-2-yl)benzamide] results in increased expression of GYPC mRNA (PMID 27188386)
- [NOG protein co-treated with Vorinostat co-treated with the compound co-treated with 4-(5-benzo(1,3)dioxol-5-yl-4-pyridin-2-yl-1H-imidazol-2-yl)benzamide] results in increased expression of GYPC mRNA (PMID 27188386)
- [NOG protein co-treated with Phenylmercuric Acetate co-treated with the compound co-treated with 4-(5-benzo(1,3)dioxol-5-yl-4-pyridin-2-yl-1H-imidazol-2-yl)benzamide] results in decreased expression of H1-0 mRNA (PMID 27188386)
- [NOG protein co-treated with trichostatin A co-treated with the compound co-treated with 4-(5-benzo(1,3)dioxol-5-yl-4-pyridin-2-yl-1H-imidazol-2-yl)benzamide] results in decreased expression of H1-2 mRNA (PMID 27188386)
- [NOG protein co-treated with Phenylmercuric Acetate co-treated with the compound co-treated with 4-(5-benzo(1,3)dioxol-5-yl-4-pyridin-2-yl-1H-imidazol-2-yl)benzamide] results in decreased expression of H1-3 mRNA (PMID 27188386)
- [NOG protein co-treated with trichostatin A co-treated with the compound co-treated with 4-(5-benzo(1,3)dioxol-5-yl-4-pyridin-2-yl-1H-imidazol-2-yl)benzamide] results in decreased expression of H1-4 mRNA (PMID 27188386)
- [NOG protein co-treated with Valproic Acid co-treated with the compound co-treated with 4-(5-benzo(1,3)dioxol-5-yl-4-pyridin-2-yl-1H-imidazol-2-yl)benzamide] results in increased expression of H2AC17 mRNA (PMID 27188386)
- [NOG protein co-treated with belinostat co-treated with the compound co-treated with 4-(5-benzo(1,3)dioxol-5-yl-4-pyridin-2-yl-1H-imidazol-2-yl)benzamide] results in decreased expression of H2AC6 mRNA (PMID 27188386)
- [NOG protein co-treated with entinostat co-treated with the compound co-treated with 4-(5-benzo(1,3)dioxol-5-yl-4-pyridin-2-yl-1H-imidazol-2-yl)benzamide] results in decreased expression of H2AC6 mRNA (PMID 27188386)
- [NOG protein co-treated with mercuric bromide co-treated with the compound co-treated with 4-(5-benzo(1,3)dioxol-5-yl-4-pyridin-2-yl-1H-imidazol-2-yl)benzamide] results in decreased expression of H2AC6 mRNA (PMID 27188386)
- [NOG protein co-treated with Phenylmercuric Acetate co-treated with the compound co-treated with 4-(5-benzo(1,3)dioxol-5-yl-4-pyridin-2-yl-1H-imidazol-2-yl)benzamide] results in decreased expression of H2AC6 mRNA (PMID 27188386)
- [NOG protein co-treated with trichostatin A co-treated with the compound co-treated with 4-(5-benzo(1,3)dioxol-5-yl-4-pyridin-2-yl-1H-imidazol-2-yl)benzamide] results in decreased expression of H2AC6 mRNA (PMID 27188386)
- [NOG protein co-treated with Valproic Acid co-treated with the compound co-treated with 4-(5-benzo(1,3)dioxol-5-yl-4-pyridin-2-yl-1H-imidazol-2-yl)benzamide] results in decreased expression of H2AC6 mRNA (PMID 27188386)
- [NOG protein co-treated with Valproic Acid co-treated with the compound co-treated with 4-(5-benzo(1,3)dioxol-5-yl-4-pyridin-2-yl-1H-imidazol-2-yl)benzamide] results in increased expression of H2AJ mRNA (PMID 27188386)
- Acetylcysteine inhibits the reaction [the compound results in increased phosphorylation of H2AX protein] (PMID 23274516)
- [NOG protein co-treated with belinostat co-treated with the compound co-treated with 4-(5-benzo(1,3)dioxol-5-yl-4-pyridin-2-yl-1H-imidazol-2-yl)benzamide] results in decreased expression of H2BC12 mRNA (PMID 27188386)
- [NOG protein co-treated with entinostat co-treated with the compound co-treated with 4-(5-benzo(1,3)dioxol-5-yl-4-pyridin-2-yl-1H-imidazol-2-yl)benzamide] results in decreased expression of H2BC12 mRNA (PMID 27188386)
- [NOG protein co-treated with Panobinostat co-treated with the compound co-treated with 4-(5-benzo(1,3)dioxol-5-yl-4-pyridin-2-yl-1H-imidazol-2-yl)benzamide] results in decreased expression of H2BC12 mRNA (PMID 27188386)
- [NOG protein co-treated with trichostatin A co-treated with the compound co-treated with 4-(5-benzo(1,3)dioxol-5-yl-4-pyridin-2-yl-1H-imidazol-2-yl)benzamide] results in decreased expression of H2BC12 mRNA (PMID 27188386)
- [NOG protein co-treated with Valproic Acid co-treated with the compound co-treated with 4-(5-benzo(1,3)dioxol-5-yl-4-pyridin-2-yl-1H-imidazol-2-yl)benzamide] results in decreased expression of H2BC12 mRNA (PMID 27188386)
- [NOG protein co-treated with trichostatin A co-treated with the compound co-treated with 4-(5-benzo(1,3)dioxol-5-yl-4-pyridin-2-yl-1H-imidazol-2-yl)benzamide] results in decreased expression of H2BC12L mRNA (PMID 27188386)
- [NOG protein co-treated with entinostat co-treated with the compound co-treated with 4-(5-benzo(1,3)dioxol-5-yl-4-pyridin-2-yl-1H-imidazol-2-yl)benzamide] results in decreased expression of H2BC21 mRNA (PMID 27188386)
- [NOG protein co-treated with mercuric bromide co-treated with the compound co-treated with 4-(5-benzo(1,3)dioxol-5-yl-4-pyridin-2-yl-1H-imidazol-2-yl)benzamide] results in decreased expression of H2BC21 mRNA (PMID 27188386)
- [NOG protein co-treated with p-Chloromercuribenzoic Acid co-treated with the compound co-treated with 4-(5-benzo(1,3)dioxol-5-yl-4-pyridin-2-yl-1H-imidazol-2-yl)benzamide] results in decreased expression of H2BC21 mRNA (PMID 27188386)
- [NOG protein co-treated with Phenylmercuric Acetate co-treated with the compound co-treated with 4-(5-benzo(1,3)dioxol-5-yl-4-pyridin-2-yl-1H-imidazol-2-yl)benzamide] results in decreased expression of H2BC21 mRNA (PMID 27188386)
- [NOG protein co-treated with Valproic Acid co-treated with the compound co-treated with 4-(5-benzo(1,3)dioxol-5-yl-4-pyridin-2-yl-1H-imidazol-2-yl)benzamide] results in decreased expression of H2BC21 mRNA (PMID 27188386)
- [NOG protein co-treated with belinostat co-treated with the compound co-treated with 4-(5-benzo(1,3)dioxol-5-yl-4-pyridin-2-yl-1H-imidazol-2-yl)benzamide] results in decreased expression of H2BC5 mRNA (PMID 27188386)
- [NOG protein co-treated with entinostat co-treated with the compound co-treated with 4-(5-benzo(1,3)dioxol-5-yl-4-pyridin-2-yl-1H-imidazol-2-yl)benzamide] results in decreased expression of H2BC5 mRNA (PMID 27188386)
- [NOG protein co-treated with mercuric bromide co-treated with the compound co-treated with 4-(5-benzo(1,3)dioxol-5-yl-4-pyridin-2-yl-1H-imidazol-2-yl)benzamide] results in decreased expression of H2BC5 mRNA (PMID 27188386)
- [NOG protein co-treated with p-Chloromercuribenzoic Acid co-treated with the compound co-treated with 4-(5-benzo(1,3)dioxol-5-yl-4-pyridin-2-yl-1H-imidazol-2-yl)benzamide] results in decreased expression of H2BC5 mRNA (PMID 27188386)
- [NOG protein co-treated with trichostatin A co-treated with the compound co-treated with 4-(5-benzo(1,3)dioxol-5-yl-4-pyridin-2-yl-1H-imidazol-2-yl)benzamide] results in decreased expression of H2BC5 mRNA (PMID 27188386)
- [NOG protein co-treated with entinostat co-treated with the compound co-treated with 4-(5-benzo(1,3)dioxol-5-yl-4-pyridin-2-yl-1H-imidazol-2-yl)benzamide] results in decreased expression of H2BW4P mRNA (PMID 27188386)
- [NOG protein co-treated with Panobinostat co-treated with the compound co-treated with 4-(5-benzo(1,3)dioxol-5-yl-4-pyridin-2-yl-1H-imidazol-2-yl)benzamide] results in decreased expression of H2BW4P mRNA (PMID 27188386)
- [NOG protein co-treated with Phenylmercuric Acetate co-treated with the compound co-treated with 4-(5-benzo(1,3)dioxol-5-yl-4-pyridin-2-yl-1H-imidazol-2-yl)benzamide] results in decreased expression of H2BW4P mRNA (PMID 27188386)
- [NOG protein co-treated with trichostatin A co-treated with the compound co-treated with 4-(5-benzo(1,3)dioxol-5-yl-4-pyridin-2-yl-1H-imidazol-2-yl)benzamide] results in decreased expression of H2BW4P mRNA (PMID 27188386)
- [NOG protein co-treated with Valproic Acid co-treated with the compound co-treated with 4-(5-benzo(1,3)dioxol-5-yl-4-pyridin-2-yl-1H-imidazol-2-yl)benzamide] results in decreased expression of H2BW4P mRNA (PMID 27188386)
- [NOG protein co-treated with trichostatin A co-treated with the compound co-treated with 4-(5-benzo(1,3)dioxol-5-yl-4-pyridin-2-yl-1H-imidazol-2-yl)benzamide] results in decreased expression of H3-3B mRNA (PMID 27188386)
- [NOG protein co-treated with p-Chloromercuribenzoic Acid co-treated with the compound co-treated with 4-(5-benzo(1,3)dioxol-5-yl-4-pyridin-2-yl-1H-imidazol-2-yl)benzamide] results in decreased expression of H3C10 mRNA (PMID 27188386)
- [NOG protein co-treated with Valproic Acid co-treated with the compound co-treated with 4-(5-benzo(1,3)dioxol-5-yl-4-pyridin-2-yl-1H-imidazol-2-yl)benzamide] results in increased expression of H3C10 mRNA (PMID 27188386)
- [NOG protein co-treated with Valproic Acid co-treated with the compound co-treated with 4-(5-benzo(1,3)dioxol-5-yl-4-pyridin-2-yl-1H-imidazol-2-yl)benzamide] results in decreased expression of H3C6 mRNA (PMID 27188386)
- [NOG protein co-treated with Phenylmercuric Acetate co-treated with the compound co-treated with 4-(5-benzo(1,3)dioxol-5-yl-4-pyridin-2-yl-1H-imidazol-2-yl)benzamide] results in decreased expression of H4C11 mRNA (PMID 27188386)
- [NOG protein co-treated with entinostat co-treated with the compound co-treated with 4-(5-benzo(1,3)dioxol-5-yl-4-pyridin-2-yl-1H-imidazol-2-yl)benzamide] results in increased expression of HACD1 mRNA (PMID 27188386)
- [NOG protein co-treated with mercuric bromide co-treated with the compound co-treated with 4-(5-benzo(1,3)dioxol-5-yl-4-pyridin-2-yl-1H-imidazol-2-yl)benzamide] results in increased expression of HACD1 mRNA (PMID 27188386)
- [NOG protein co-treated with methylmercuric chloride co-treated with the compound co-treated with 4-(5-benzo(1,3)dioxol-5-yl-4-pyridin-2-yl-1H-imidazol-2-yl)benzamide] results in increased expression of HACD1 mRNA (PMID 27188386)
- [NOG protein co-treated with Panobinostat co-treated with the compound co-treated with 4-(5-benzo(1,3)dioxol-5-yl-4-pyridin-2-yl-1H-imidazol-2-yl)benzamide] results in increased expression of HACD1 mRNA (PMID 27188386)
- [NOG protein co-treated with p-Chloromercuribenzoic Acid co-treated with the compound co-treated with 4-(5-benzo(1,3)dioxol-5-yl-4-pyridin-2-yl-1H-imidazol-2-yl)benzamide] results in increased expression of HACD1 mRNA (PMID 27188386)
- [NOG protein co-treated with Phenylmercuric Acetate co-treated with the compound co-treated with 4-(5-benzo(1,3)dioxol-5-yl-4-pyridin-2-yl-1H-imidazol-2-yl)benzamide] results in increased expression of HACD1 mRNA (PMID 27188386)
- [NOG protein co-treated with trichostatin A co-treated with the compound co-treated with 4-(5-benzo(1,3)dioxol-5-yl-4-pyridin-2-yl-1H-imidazol-2-yl)benzamide] results in increased expression of HACD1 mRNA (PMID 27188386)
- [NOG protein co-treated with Valproic Acid co-treated with the compound co-treated with 4-(5-benzo(1,3)dioxol-5-yl-4-pyridin-2-yl-1H-imidazol-2-yl)benzamide] results in increased expression of HACD1 mRNA (PMID 27188386)
- [NOG protein co-treated with Vorinostat co-treated with the compound co-treated with 4-(5-benzo(1,3)dioxol-5-yl-4-pyridin-2-yl-1H-imidazol-2-yl)benzamide] results in increased expression of HACD1 mRNA (PMID 27188386)
- [NOG protein co-treated with Phenylmercuric Acetate co-treated with the compound co-treated with 4-(5-benzo(1,3)dioxol-5-yl-4-pyridin-2-yl-1H-imidazol-2-yl)benzamide] results in increased expression of HACD4 mRNA (PMID 27188386)
- [NOG protein co-treated with trichostatin A co-treated with the compound co-treated with 4-(5-benzo(1,3)dioxol-5-yl-4-pyridin-2-yl-1H-imidazol-2-yl)benzamide] results in increased expression of HACD4 mRNA (PMID 27188386)
- [NOG protein co-treated with Valproic Acid co-treated with the compound co-treated with 4-(5-benzo(1,3)dioxol-5-yl-4-pyridin-2-yl-1H-imidazol-2-yl)benzamide] results in increased expression of HACD4 mRNA (PMID 27188386)
- [NOG protein co-treated with Valproic Acid co-treated with the compound co-treated with 4-(5-benzo(1,3)dioxol-5-yl-4-pyridin-2-yl-1H-imidazol-2-yl)benzamide] results in increased expression of HADH mRNA (PMID 27188386)
- the compound inhibits the reaction [IL6 protein results in increased expression of HAMP mRNA] (PMID 25633564)
- [NOG protein co-treated with entinostat co-treated with the compound co-treated with 4-(5-benzo(1,3)dioxol-5-yl-4-pyridin-2-yl-1H-imidazol-2-yl)benzamide] results in increased expression of HAND1 mRNA (PMID 27188386)
- [NOG protein co-treated with mercuric bromide co-treated with the compound co-treated with 4-(5-benzo(1,3)dioxol-5-yl-4-pyridin-2-yl-1H-imidazol-2-yl)benzamide] results in increased expression of HAND1 mRNA (PMID 27188386)
- [NOG protein co-treated with Panobinostat co-treated with the compound co-treated with 4-(5-benzo(1,3)dioxol-5-yl-4-pyridin-2-yl-1H-imidazol-2-yl)benzamide] results in increased expression of HAND1 mRNA (PMID 27188386)
- [NOG protein co-treated with Phenylmercuric Acetate co-treated with the compound co-treated with 4-(5-benzo(1,3)dioxol-5-yl-4-pyridin-2-yl-1H-imidazol-2-yl)benzamide] results in increased expression of HAND1 mRNA (PMID 27188386)
- [NOG protein co-treated with Valproic Acid co-treated with the compound co-treated with 4-(5-benzo(1,3)dioxol-5-yl-4-pyridin-2-yl-1H-imidazol-2-yl)benzamide] results in increased expression of HAND1 mRNA (PMID 27188386)
- [NOG protein co-treated with belinostat co-treated with the compound co-treated with 4-(5-benzo(1,3)dioxol-5-yl-4-pyridin-2-yl-1H-imidazol-2-yl)benzamide] results in increased expression of HAPLN1 mRNA (PMID 27188386)
- [NOG protein co-treated with mercuric bromide co-treated with the compound co-treated with 4-(5-benzo(1,3)dioxol-5-yl-4-pyridin-2-yl-1H-imidazol-2-yl)benzamide] results in increased expression of HAPLN1 mRNA (PMID 27188386)
- [NOG protein co-treated with Panobinostat co-treated with the compound co-treated with 4-(5-benzo(1,3)dioxol-5-yl-4-pyridin-2-yl-1H-imidazol-2-yl)benzamide] results in increased expression of HAPLN1 mRNA (PMID 27188386)
- [NOG protein co-treated with p-Chloromercuribenzoic Acid co-treated with the compound co-treated with 4-(5-benzo(1,3)dioxol-5-yl-4-pyridin-2-yl-1H-imidazol-2-yl)benzamide] results in increased expression of HAPLN1 mRNA (PMID 27188386)
- [NOG protein co-treated with Phenylmercuric Acetate co-treated with the compound co-treated with 4-(5-benzo(1,3)dioxol-5-yl-4-pyridin-2-yl-1H-imidazol-2-yl)benzamide] results in increased expression of HAPLN1 mRNA (PMID 27188386)
- [NOG protein co-treated with trichostatin A co-treated with the compound co-treated with 4-(5-benzo(1,3)dioxol-5-yl-4-pyridin-2-yl-1H-imidazol-2-yl)benzamide] results in increased expression of HAPLN1 mRNA (PMID 27188386)
- [NOG protein co-treated with Valproic Acid co-treated with the compound co-treated with 4-(5-benzo(1,3)dioxol-5-yl-4-pyridin-2-yl-1H-imidazol-2-yl)benzamide] results in increased expression of HAPLN1 mRNA (PMID 27188386)
- [NOG protein co-treated with Vorinostat co-treated with the compound co-treated with 4-(5-benzo(1,3)dioxol-5-yl-4-pyridin-2-yl-1H-imidazol-2-yl)benzamide] results in increased expression of HAPLN1 mRNA (PMID 27188386)
- [NOG protein co-treated with Phenylmercuric Acetate co-treated with the compound co-treated with 4-(5-benzo(1,3)dioxol-5-yl-4-pyridin-2-yl-1H-imidazol-2-yl)benzamide] results in decreased expression of HAPLN4 mRNA (PMID 27188386)
- [NOG protein co-treated with methylmercuric chloride co-treated with the compound co-treated with 4-(5-benzo(1,3)dioxol-5-yl-4-pyridin-2-yl-1H-imidazol-2-yl)benzamide] results in increased expression of HAPSTR1 mRNA (PMID 27188386)
- [NOG protein co-treated with Panobinostat co-treated with the compound co-treated with 4-(5-benzo(1,3)dioxol-5-yl-4-pyridin-2-yl-1H-imidazol-2-yl)benzamide] results in increased expression of HAS2 mRNA (PMID 27188386)
- [NOG protein co-treated with trichostatin A co-treated with the compound co-treated with 4-(5-benzo(1,3)dioxol-5-yl-4-pyridin-2-yl-1H-imidazol-2-yl)benzamide] results in increased expression of HAS2 mRNA (PMID 27188386)
- [NOG protein co-treated with Valproic Acid co-treated with the compound co-treated with 4-(5-benzo(1,3)dioxol-5-yl-4-pyridin-2-yl-1H-imidazol-2-yl)benzamide] results in increased expression of HAS2 mRNA (PMID 27188386)
- [NOG protein co-treated with Vorinostat co-treated with the compound co-treated with 4-(5-benzo(1,3)dioxol-5-yl-4-pyridin-2-yl-1H-imidazol-2-yl)benzamide] results in increased expression of HAS2 mRNA (PMID 27188386)
- [NOG protein co-treated with entinostat co-treated with the compound co-treated with 4-(5-benzo(1,3)dioxol-5-yl-4-pyridin-2-yl-1H-imidazol-2-yl)benzamide] results in increased expression of HAS3 mRNA (PMID 27188386)
- [NOG protein co-treated with Phenylmercuric Acetate co-treated with the compound co-treated with 4-(5-benzo(1,3)dioxol-5-yl-4-pyridin-2-yl-1H-imidazol-2-yl)benzamide] results in decreased expression of HAUS4 mRNA (PMID 27188386)
- [NOG protein co-treated with Phenylmercuric Acetate co-treated with the compound co-treated with 4-(5-benzo(1,3)dioxol-5-yl-4-pyridin-2-yl-1H-imidazol-2-yl)benzamide] results in decreased expression of HAUS6 mRNA (PMID 27188386)
- [NOG protein co-treated with trichostatin A co-treated with the compound co-treated with 4-(5-benzo(1,3)dioxol-5-yl-4-pyridin-2-yl-1H-imidazol-2-yl)benzamide] results in decreased expression of HAUS6 mRNA (PMID 27188386)
- [NOG protein co-treated with Phenylmercuric Acetate co-treated with the compound co-treated with 4-(5-benzo(1,3)dioxol-5-yl-4-pyridin-2-yl-1H-imidazol-2-yl)benzamide] results in increased expression of HBEGF mRNA (PMID 27188386)
- [NOG protein co-treated with Valproic Acid co-treated with the compound co-treated with 4-(5-benzo(1,3)dioxol-5-yl-4-pyridin-2-yl-1H-imidazol-2-yl)benzamide] results in increased expression of HCFC1R1 mRNA (PMID 27188386)
- [NOG protein co-treated with Valproic Acid co-treated with the compound co-treated with 4-(5-benzo(1,3)dioxol-5-yl-4-pyridin-2-yl-1H-imidazol-2-yl)benzamide] results in increased expression of HCFC2 mRNA (PMID 27188386)
- [NOG protein co-treated with mercuric bromide co-treated with the compound co-treated with 4-(5-benzo(1,3)dioxol-5-yl-4-pyridin-2-yl-1H-imidazol-2-yl)benzamide] results in decreased expression of HCG11 mRNA (PMID 27188386)
- [NOG protein co-treated with Phenylmercuric Acetate co-treated with the compound co-treated with 4-(5-benzo(1,3)dioxol-5-yl-4-pyridin-2-yl-1H-imidazol-2-yl)benzamide] results in decreased expression of HCG11 mRNA (PMID 27188386)
- [NOG protein co-treated with Valproic Acid co-treated with the compound co-treated with 4-(5-benzo(1,3)dioxol-5-yl-4-pyridin-2-yl-1H-imidazol-2-yl)benzamide] results in decreased expression of HCG11 mRNA (PMID 27188386)

Compound: dorsomorphin (MeSH C516138)
